A drug

Efficacy:
  Ovulation inducing agent, Luteinizing hormone/choriogonadotropin receptor agonist, Follicle stimulating hormone receptor agonist

Targets:
  LHCGR
  FSHR

Pathways of the targets:
  Neuroactive ligand-receptor interaction (hsa04080)
  Ovarian steroidogenesis (hsa04913)

This drug is Purified human menopausal gonadotrophin (JAN).
KEGG drug D06459
Also called: Human menopausal gonadotrophin, purified

Classification:
  Anatomical Therapeutic Chemical (ATC) classification > G GENITO URINARY SYSTEM AND SEX HORMONES > G03 SEX HORMONES AND MODULATORS OF THE GENITAL SYSTEM > G03G GONADOTROPINS AND OTHER OVULATION STIMULANTS > G03GA Gonadotropins > G03GA02 Human menopausal gonadotrophin
  Therapeutic category of drugs in Japan > 2  Agents affecting individual organs > 24  Hormones > 241  Pituitary hormone preparations > 2413  Gonadotropic hormones
  Target-based classification of drugs > G Protein-coupled receptors > Rhodopsin family > Follicle stimulating hormone > FSHR
  Target-based classification of drugs > G Protein-coupled receptors > Rhodopsin family > Lutropin-choriogonadotropic hormone > LHCGR

Comment:
  Therapeutic category: 2413
  ATC code: G03GA02
  Chemical structure group: DG00472
  Product (DG00472): D02692<JP> D06459<JP>

Cross-references:
  CAS: 61489-71-2
  PubChem: 47208115
